Thbs|Thbs5
Organism: Mus musculus

Receptors in cell-cell communication lists:
- Itga5+Itgb1: listed by Baccin 2020; ecm ligand; curators' verdict: correct; PMID 16988024
- Itgav+Itgb3: listed by Baccin 2020; ecm ligand; curators' verdict: correct; PMID 16988024